MNXR155804: 1,4-dihydroxy-2-naphthoate phytyltransferase

Reaction: diphosphate + CO2 + demethylphylloquinone = 1,4-dihydroxy-2-naphthoate + Phytyl diphosphate
Not balanced or not checked.
Compounds:
- diphosphate (MNXM11; chebi:33019), HO7P2, charge -3, SMILES [H]OP(=O)([O-])OP(=O)([O-])[O-]
- CO2 (MNXM13; chebi:16526), CO2, charge 0, SMILES O=C=O
- demethylphylloquinone (MNXM35431; chebi:31087), C30H44O2, charge 0, SMILES C/C(=C\CC1=CC(=O)C2=C(C=CC=C2)C1=O)CCC[C@H](C)CCC[C@H](C)CCCC(C)C
- 1,4-dihydroxy-2-naphthoate (MNXM552; chebi:11173), C11H7O4, charge -1, SMILES O=C([O-])C1=C(O)C2=C(C=CC=C2)C(O)=C1
- Phytyl diphosphate (MNXM741282; biggM:phdp)

The same reaction in each source database:
- BiGG DHNAPHT1 (1,4-dihydroxy-2-naphthoate phytyltransferase): CO2 CO2 + Diphosphate + Demethylphylloquinone = 1,4-Dihydroxy-2-naphthoate + H+ + Phytyl diphosphate
